Relations of Homo sapiens CTSZ in Comparative Toxicogenomics Database, through Pathway Commons
This database curates links between chemicals and genes. Its gene-to-gene pairs are inferred by rule, often only because both genes are linked to the same chemical, so the cited papers may not show a direct effect.

CTSZ has its expression controlled by NOG [PMID 27188386]; TGFB1 [PMID 30165855].
CTSZ is affected by 17beta-estradiol [PMID 30165855]; 5-aza-2'-deoxycytidine [PMID 17194187, 17330099]; Bisphenol B [PMID 34186270]; Copper [PMID 30911355]; acrylamide [PMID 32763439]; aflatoxin B1 [PMID 28458013]; all-trans-retinoic acid [PMID 33167477]; benzo[a]pyrene [PMID 27901495]; benzoates [PMID 29472718]; chelator [PMID 30911355]; cyclosporin A [PMID 27989131]; diazinon [PMID 22964155]; dorsomorphin [PMID 27188386]; doxorubicin [PMID 29803840]; formaldehyde [PMID 27664576]; genistein [PMID 26865667]; hydrogen peroxide [PMID 20044591]; ivermectin [PMID 32959892]; kojic acid [PMID 16595896]; methylmercury chloride [PMID 23103053, 23179753]; nickel atom [PMID 25583101]; polychlorobiphenyl [PMID 21334430]; sodium arsenite [PMID 25879800, 37668303]; sodium dichromate [PMID 17685462]; sunitinib [PMID 31533062].
CTSZ is affected by trichostatin A [PMID 24935251, 26272509, 27188386]; valproic acid [PMID 24383497, 24935251, 25979313, 29154799]; vorinostat [PMID 17330099].